Organism: Streptococcus pneumoniae (strain P1031)

Member: Ribitol-5-phosphate cytidylyltransferase, gene tarI (SPP_1309), UniProt C1CL05, EC 2.7.7.40
  D-ribitol 5-phosphate + CTP + H(+) = CDP-L-ribitol + diphosphate [RHEA:12456]
  Function: Catalyzes the transfer of the cytidylyl group of CTP to D-ribitol 5-phosphate.
  Evidence for the pathway: by sequence model

Pathway: poly(ribitol phosphate) teichoic acid biosynthesis (cell wall biogenesis) in Streptococcus pneumoniae (strain P1031).
